# Probable D,D-dipeptide transport system permease protein ddpB (ddpB, b1486, UniProt P77308)

Organism: Escherichia coli K-12 MG1655
Location: Cell inner membrane; Multi-pass membrane protein
General function: Involved in transporter activity
Specific function: Part of the ABC transporter complex ddpABCDF, which is probably involved in D,D-dipeptide transport. Probably responsible for the translocation of the substrate across the membrane

## Metabolites
Adenosine triphosphate; ADP; D-Alanyl-D-alanine; Hydrogen ion; Phosphate; Water

## Gene Ontology
Component: cell part; membrane
Function: transporter activity
Process: establishment of localization; transport

## References
PMID 9097039, PMID 9278503, PMID 15919996, PMID 16738553, PMID 9751644, PMID 10500118